Possible Homo sapiens genes, matched automatically to the figure's text: CASP14, CASP1, CASP3, CASP2, RELB, CASP12, NFKB1, RELA, CASP6, CASP4, CASP9, REL, CASP5, CASP8, CASP10, NFKB2, CASP7

Caption: A model for s-RNY mode of action in lipid-laden monocytes/macrophages that exerts signaling pathway effects enhancing cell death and inflammation
Paper: RNY (YRNA)-derived small RNAs regulate cell death and inflammation in monocytes/macrophages. Zoheir Hizir, et al. Cell Death Dis. 2017 Jan;8(1):e2530. PMC5386355, F6
Pathway figure: S-RNY mode of action in lipid-laden monocytes/macrophages that exerts signaling pathway effects enhancing cell death and inflammation
